MTHFD2L (Homo sapiens): relations recorded in Comparative Toxicogenomics Database
This database curates links between chemicals and genes. Its gene-to-gene pairs are inferred by rule, often only because both genes are linked to the same chemical, so the cited papers may not show a direct effect.

MTHFD2L has its expression controlled by NOG [PMID 27188386]; PPARA [PMID 19710929]; TGFB1 [PMID 30165855].
MTHFD2L has its state changed by AQP7 [PMID 11972053, 32406909]; AQP9 [PMID 11972053, 19341753, 32406909]; AS3MT [PMID 28537708, 32406909]; CTSL [PMID 23968587, 32406909]; GSTO1 [PMID 16930657, 32406909]; PNP [PMID 12928150, 19248796, 32406909]; SLCO1B1 [PMID 16479312, 32406909].
MTHFD2L is affected by (-)-demecolcine [PMID 23649840]; 17beta-estradiol [PMID 30165855]; 2,3,7,8-tetrachlorodibenzodioxine [PMID 20106945, 21632981, 22298810]; CGP 52608 [PMID 28238834]; Copper [PMID 20971185]; N-methyl-4-phenylpyridinium [PMID 24810058]; Vincristine [PMID 23649840]; acrylamide [PMID 32763439]; aflatoxin B1 [PMID 20106945, 21632981, 27153756]; aristolochic acid A [PMID 33212167]; arsenite(3-) [PMID 32406909]; atrazine [PMID 22378314]; benzo[a]pyrene [PMID 20106945, 21632981]; bisphenol A [PMID 25181051, 33670352]; butanal [PMID 26079696]; cadmium atom [PMID 21120746]; cobalt dichloride [PMID 19376846]; cyclosporin A [PMID 20106945, 25562108, 27989131]; dorsomorphin [PMID 27188386]; doxorubicin [PMID 29803840]; ethyl methanesulfonate [PMID 23649840]; formaldehyde [PMID 23649840]; methyl methanesulfonate [PMID 23649840]; methylarsonous acid [PMID 23487506]; methylmercury chloride [PMID 20864626, 28001369].
MTHFD2L is affected by panobinostat [PMID 26272509, 27188386]; pentanal [PMID 26079696]; phenylmercury acetate [PMID 26272509, 27188386]; pirinixic acid [PMID 19710929]; quercetin [PMID 21632981]; temozolomide [PMID 31758290]; thimerosal [PMID 27188386]; trichostatin A [PMID 24935251, 26272509, 27188386]; valproic acid [PMID 23179753, 24383497, 24935251, 26272509, 27188386, 28001369 and 1 more]; vorinostat [PMID 27188386].
MTHFD2L is in a complex with G3BP1; RORA.